COQ5 (SGD:S000004578)
Organism: Saccharomyces cerevisiae S288C
Type: Gene Ontology causal activity model

Annotated activities:
- COQ5 has 2-methoxy-6-polyprenyl-1,4-benzoquinol methyltransferase activity [mutant phenotype: PMID 9083049]
- COQ5 acts in aerobic respiration [mutant phenotype: PMID 9083049]
- COQ5 acts in ubiquinone biosynthetic process [mutant phenotype: PMID 9083048]
Other statements:
- COQ5 (located in mitochondrial matrix) [direct assay: PMID 9083048]
- COQ5 (located in mitochondrion) [high throughput direct assay: PMID 16823961]